MNXR203413: reaction in the MetaNetX namespace

Reaction: glutarate (MNXM1021) + (3S)-3-hydroxy-3-methylglutaryl-CoA (MNXM1104235) = glutaryl-CoA (MNXM1104451) + 3-hydroxy-3-methylglutarate (MNXM731593)
Mass and charge balanced.
Compounds:
- glutarate (MNXM1021; chebi:30921), C5H6O4, charge -2, SMILES O=C([O-])CCCC(=O)[O-]
- (3S)-3-hydroxy-3-methylglutaryl-CoA (MNXM1104235; chebi:43074), C27H39N7O20P3S, charge -5, SMILES CC(C)(COP(=O)([O-])OP(=O)([O-])OC[C@H]1O[C@@H](N2C=NC3=C2N=CN=C3N)[C@H](O)[C@@H]1OP(=O)([O-])[O-])[C@@H](O)C(=O)NCCC(=O)NCCSC(=O)C[C@@](C)(O)CC(=O)[O-]
- glutaryl-CoA (MNXM1104451; chebi:57378), C26H37N7O19P3S, charge -5, SMILES CC(C)(COP(=O)([O-])OP(=O)([O-])OC[C@H]1O[C@@H](N2C=NC3=C2N=CN=C3N)[C@H](O)[C@@H]1OP(=O)([O-])[O-])[C@@H](O)C(=O)NCCC(=O)NCCSC(=O)CCCC(=O)[O-]
- 3-hydroxy-3-methylglutarate (MNXM731593; chebi:17325), C6H8O5, charge -2, SMILES CC(O)(CC(=O)[O-])CC(=O)[O-]

The same reaction in each source database:
- Rhea 81723: 3-hydroxy-3-methylglutarate + glutaryl-CoA = (3S)-3-hydroxy-3-methylglutaryl-CoA + glutarate
